EC 1.11.1.10: chloride peroxidase (BRENDA) (part 2 of 5)
Substrates and products in Leptoxyphium fumago: (5R,6S)-5,6-dimethoxycyclohexa-1,3-diene + tert-butyl hydroperoxide -> (1S,4S,5S,6S)-4,5-dimethoxy-7-oxabicyclo[4.1.0]hept-2-ene + ? [Sanfilippo 2002]; 1,3-cycloheptadiene + tert-butyl hydroperoxide -> (1R,3R)-cyclohept-3-ene-1,2-diol + (1R,4S)cyclohept-2-ene-1,4-diol + (1R,4R)-cyclohept-2-ene-1,4-diol + ? [Sanfilippo 2002]; 1,3-cyclooctadiene + tert-butyl hydroperoxide -> cycloocta-1,4-dien-1-yl hydroperoxide + cycloocta-2,4-dien-1-ol + ? (product: main product is cycloocta-1,4-dien-1-yl hydroperoxide, formation of small amounts of cycloocta-2,4-dien-1-ol) [Sanfilippo 2002]; cis-cyclohexa-3,5-diene-1,2-diol + tert-butyl hydroperoxide -> (1R,2S,3S,4S)-cyclohex-5-ene-1,2,3,4-tetrol + ? (product: + traces of (1R,2S,3S,6S)-7-oxabicyclo[4.1.0]hept-4-ene-2,3-diol) [Sanfilippo 2002]; (3E,5E)-hepta-3,5-dien-2-one + tert-butyl hydroperoxide -> (2E,4E)-6-oxohepta-2,4-dienal + (3E)-4-(3-methyloxiran-2-yl)but-3-en-2-one + (2E)-4-oxopent-2-enal (product: 83% (2E,4E)-6-oxohepta-2,4-dienal, 4% (3E)-4-(3-methyloxiran-2-yl)but-3-en-2-one, and 13% (2E)-4-oxopent-2-enal) [Bougioukou 2002]; (3Z,5E)-hepta-3,5-dien-2-one + tert-butyl hydroperoxide -> (2E,4Z)-6-oxohepta-2,4-dienal + (2E)-4-oxopent-2-enal + (2E,4E)-6-oxohepta-2,4-dienal (product: 78% (2E,4Z)-6-oxohepta-2,4-dienal, 15% (2E)-4-oxopent-2-enal and 7% (2E,4E)-6-oxohepta-2,4-dienal) [Bougioukou 2002]; (3Z,5Z)-hepta-3,5-dien-2-one + tert-butyl hydroperoxide -> (2E,4Z)-6-oxohepta-2,4-dienal + (2E)-4-oxopent-2-enal + (3Z)-4-[(2S,3S)-3-methyloxiran-2-yl]but-3-en-2-one (product: 27% (2E,4Z)-6-oxohepta-2,4-dienal, 38% (3E)-4-(3-methyloxiran-2-yl)but-3-en-2-one and 35% (3Z)-4-[(2S,3S)-3-methyloxiran-2-yl]but-3-en-2-one) [Bougioukou 2002]; in halide-independent oxidation reactions, CPO uses H2O2 or other organic peroxides as the source of oxygen without requiring cofactors [Bougioukou 2002]; catalyzes the unspecific chlorination, bromination, and iodation (but no fluorination) of a variety of electrophilic organic substrates via hypohalous acid as actual halogenating agent. In the absence of halide, CPO resembles cytochrome P450s and epoxidizes and hydroxylates activated substrates such as organic sulfides and olefins. Aromatic rings are not susceptible to CPO-catalyzed oxygen-transfer [Hofrichter 2006]; (+/-)-citronellol + Cl- + H2O2 -> ? [Kaup 2007]; (+/-)-linalool + Cl- + H2O2 -> ? [Kaup 2007]; (-)-alpha-pinene + Cl- + H2O2 -> ? [Kaup 2007]; (-)-beta-pinene + Cl- + H2O2 -> ? [Kaup 2007]
Substrates and products in Leptoxyphium fumago: (1S)-3-carene + Cl- + H2O2 -> (1S,3R,4R,6R)-4-chloro-3,7,7-trimethyl-bicyclo[4.1.0]heptane-3-ol + H2O [Kaup 2007]; (R)-limonene + Cl- + H2O2 -> ? [Kaup 2007]; (Z)-beta-ocimene + Cl- + H2O2 -> ? [Kaup 2007]; beta-myrcene + Cl- + H2O2 -> ? [Kaup 2007]; geraniol + Cl- + H2O2 -> ? [Kaup 2007]; in the presence of enzyme and H2O2, but in the absence of chloride or bromide, the terpene alcohols geraniol, nerol and citronellol are substrates of CPO and are oxidized to the corresponding aldehydes geranial, neral and citronellal, respectively [Kaup 2007]; nerol + Cl- + H2O2 -> ? [Kaup 2007]; a mechanistic comparison between cytochrome P450- and chloroperoxidase-catalyzed N-dealkylation of N,N-dialkyl anilines [Bhakta 2005]; the enzyme can dehalogenate trihalophenols and p-halophenols. CCPO catalyzes H2O2-dependent defluorination, debromination, and deiodination reactions. Two main products, p-benzoquinone (minor) and the halophenol dimer (major), are observed for all p-halophenol-CCPO-catalyzed dehalogenation reactions [Osborne 2006]; crystal structure of the reaction intermediate compound 0 determined at a resolution of 1.75 A [Kuehnel 2007]; Br- + H2O2 + 1,1-dimethyl-4-chloro-3,5-cyclohexanedione -> ? (i.e. monochlorodimedone) [Chiappe 2006]; thioanisole + HCl + H2O2 -> ? (formation and decay of hydroperoxo-ferric intermediate in CPO via an oxygenase/oxidase pathway is documented) [Denisov 2007]; monochlorodimedone + H2O2 + HCl -> dichloromedone + H2O [Bayramoglu 2008]; exhibits catalase, peroxidase and cytochrome P450 activities besides the halogenation reaction [Bayramoglu 2008]; 2,2'-azino-bis(3-ethylbenzothiazoline-6-sulfonic acid) + H2O2 + HCl -> ? [Manoj 2008, Wang 2011]; N,N,N',N'-tetramethylphenylene diamine + H2O2 + HCl -> ? [Manoj 2008]; 4-fluorophenol + H2O2 -> 1,4-benzoquinone + ? [Murphy 2007]; monochlorodimedone + HCl + H2O2 -> ? [Murphy 2007]; indole + H2O2 -> 2-oxoindole + H2O [Zhi 2007, Grey 2008]; 2,3,5,6-tetrachloroaniline + HCl + H2O2 -> pentachloroaniline + H2O (the main product from peroxidase oxidation is a polymeric and insoluble material) [Longoria 2008]; 2,3,5,6-tetrachlorophenol + HCl + H2O2 -> pentachlorophenol + H2O (the main product from peroxidase oxidation is a polymeric and insoluble material) [Longoria 2008]; pentachlorophenol + HCl + H2O -> ? (the main product from peroxidase oxidation is a polymeric and insoluble material) [Longoria 2008]; (R)-limonene + H2O2 -> (1S,2S,4R)-limonene-1,2-diol + (1R,2R)-4R-limonene-1,2-diol + ? (when the reaction is carried out in the presence of chloride ions an enhancement in the reaction rate is observed, maintaining the regioselectivity, but not the stereoselectivity. The reaction products under these conditions are (1S,2S)-4R-limonene-1,2-diol and (1R,2R)-4R-limonene-1,2-diol. In the presence of potassium chloride the limonene oxidation also occurs by the produced hypochlorite without stereoselectivity) [Aguila 2008]
Substrates and products in Leptoxyphium fumago: (R)-limonene + H2O2 -> (1S,2S,4R)-limonene-1,2-diol + H2O (in the absence of chloride ions, at pH 3 or pH 6, the reaction is regio and stereoselective with a diasteromeric excess of more than 99% of (1S,2S)-4R-limonene-1,2-diol) [Aguila 2008]; 2,4,6-trichlorophenol + H2O2 -> ? (oxidative dehylogenation) [Osborne 2007]; indole + tert-butyl hydroperoxide -> 2-oxoindole + ? [Grey 2008]; indole + H2O2 -> 2-oxoindole + H2O (chloroperoxidase at neutral and at acidic pH is able to catalytically scavenge peroxynitrite, although the reaction cycle is not fully clarified) [Gebicka 2007]; thioanisole + H2O2 -> ? [Perez 2009]; 2 pyrene + 3 KCl + 3 H2O2 -> chloropyrene + dichloropyrene + 3 KOH + 3 H2O [Aburto 2008]; anthracene + 2 KCl + 2 H2O2 -> 9,10-dichloroanthracene + 2 KOH + 2 H2O [Aburto 2008]; naphthalene + KCl + H2O2 -> chloronaphthalene + KOH + H2O [Aburto 2008]; (2E)-hex-2-en-1-ol + tert-butyl hydroperoxide -> trans-(3-propyloxiran-2-yl)methanol + H2O [Lindborg 2009]; (2Z)-hex-2-en-1-ol + tert-butyl hydroperoxide -> cis-(3-propyloxiran-2-yl)methanol + H2O [Lindborg 2009]; (2Z)-pent-2-en-1-ol + tert-butyl hydroperoxide -> cis-2-(3-ethyloxiran-2-yl)ethanol + (3Z)-hex-3-enal + H2O [Lindborg 2009]; (4Z)-hex-4-en-1-ol + tert-butyl hydroperoxide -> 3-(3-methyloxiran-2-yl)propan-1-ol + (4Z)-hex-4-enal + H2O [Lindborg 2009]; 5-hexen-1-ol + tert-butyl hydroperoxide -> 5-hexenal + ? (product: only a small amount is produced) [Lindborg 2009]; 5-hexen-1-ol + tert-butyl hydroperoxide -> hex-5-enal + H2O [Lindborg 2009]; cis-2-hexen-1-ol + tert-butyl hydroperoxide -> cis-2-hexenal + ? (product: further production of small amounts of trans-2-hexenal, cis-3-hexenal and trans-3-hexenal) [Lindborg 2009]; cis-3-hexen-1-ol + tert-butyl hydroperoxide -> cis-3-hexenal + ? (product: further production of small amounts of cis-2-hexenal, trans-2-hexenal and trans-3-hexenal) [Lindborg 2009]; cis-4-hexen-1-ol + tert-butyl hydroperoxide -> cis-4-hexenal + cis-4,5-epoxyhexan-1-ol + ? (product: further production of small amounts of trans-4,5-epoxyhexan-1-ol and trans-4-hexenal) [Lindborg 2009]; trans-2-hexen-1-ol + tert-butyl hydroperoxide -> trans-2-hexenal + ? (product: further production of small amounts of cis-2-hexenal,cis-3-hexenal and trans-3-hexenal) [Lindborg 2009]; trans-3-hexen-1-ol + tert-butyl hydroperoxide -> trans-3-hexenal + ? (product: further production of small amounts of cis-3-hexenal, trans-2-hexenal and cis-3-hexenal) [Lindborg 2009]
Substrates and products in Leptoxyphium fumago: trans-4-hexen-1-ol + tert-butyl hydroperoxide -> trans-4-hexenal + trans-4,5-epoxyhexan-1-ol + ? (product: further production of small amounts of cis-4,5-epoxyhexan-1-ol and cis-4-hexenal) [Lindborg 2009]; trans-4-hexen-1-ol + tert-butyl hydroperoxide -> trans-2-(3-ethyloxiran-2-yl)ethanol + (3E)-hex-3-enal + H2O [Lindborg 2009]; trans-4-hexen-1-ol + tert-butyl hydroperoxide -> trans-4,5-epoxyhexan-1-ol + trans-4-hexenal + H2O + ? [Lindborg 2009]; monochlorodimedone + KCl + H2O2 -> dichlorodimedone + KOH + H2O [Zhang 2009]; 2,4,6-trichlorophenol + H2O2 -> 2,6-dichloro-1,4-benzoquinone + H2O + HCl [Diaz-Diaz 2009, Diaz-Diaz 2010]; oxidative dehalogenation of trihalophenols and p-halophenols [Diaz-Diaz 2009]; monochlordimedone + KCl + H2O2 + tert-butyl hydroperoxide -> ? [Tzialla 2008]; oxidation of hydrophobic substrates in alpha-pinene-based ternary systems using tert-butyl hydroperoxide (compound/main product: cis-2-heptene/cis-2-heptene oxide, 1-methyl-cyclohexene/1-methyl-1,2-dihydroxycyclohexane, geraniol/geranial, nerol/neral, perillyl alcohol/perillyl aldehyde) [Tzialla 2008]; styrene + tert-butyl hydroperoxide -> styrene oxide + ? [Tzialla 2008]; 7-azaindole + H2O2 -> 7-azaoxindole + H2O (cross-linked enzyme aggregates) [Roberge 2009]; monochlorodimedone + KCl + H2O2 -> ? (cross-linked enzyme aggregates) [Roberge 2009]; CPO is a peroxide-dependent chlorinating enzyme and it also catalyzes peroxidase-, catalase-, and cytochrome P450-type reactions of dehydrogenation, hydrogen peroxide decomposition, and oxygen insertion, respectively [Ayala 2011]; pyrogallol + H2O2 -> ? [de Hoog 2009]; thioanisole + H2O2 -> (R)-methyl phenyl sulfoxide + H2O [de Hoog 2009]; indole + chloride + H2O2 -> ? [Zhang 2013]; the enzyme is incapable of catalyzing the halogenation of indole [Zhang 2013]; monochlorodimedone + chloride + H2O2 -> dichlorodimedone + H2O [Buchhaupt 2011, Popiel 2013, Pesic 2012]; sulfur mustard + chloride + H2O2 -> sulfur mustard sulfoxide + H2O [Popiel 2013]; benzyl-N-(2-hydroxyethyl)-carbamate + tertbutyl hydroperoxide -> Cbz-glycinal + ? [Pesic 2012]; cis-beta-methylstyrene + chloride + H2O2 -> ? (product: the enzyme produced (1S2R)- and (1R2S)-epoxides at a 96:4 product ratio) [Morozov 2012]; azure B + Cl- + H+ + H2O2 -> ? + 2 H2O (70.4% efficiency) [Zhang 2016]; gentian violet + Cl- + H+ + H2O2 -> ? + 2 H2O (96.5% efficiency) [Zhang 2016]; methyl orange + Cl- + H+ + H2O2 -> ? + 2 H2O (98.1% efficiency) [Zhang 2016]
Substrates and products in Leptoxyphium fumago: formation and protonation of compound X, a hypochlorite heme adduct intermediate existing during CPO-catalyzed halide-dependent reactions, significantly lowers the reaction barrier and increases the efficiency of CPO-catalyzed orange G degradation [Zhang 2016]; nuclear fast red + Cl- + H+ + H2O2 -> ? + 2 H2O (96.7% efficiency) [Zhang 2016]; orange G + Br- + H+ + H2O2 -> ? + 2 H2O [Zhang 2016]; alizarin red S + Cl- + H+ + H2O2 -> ? + 2 H2O (98.2% efficiency, degradation to nine different products) [Liu 2014]; crystal violet + Cl- + H+ + H2O2 -> ? + 2 H2O (97.7% efficiency, degradation to three products) [Liu 2014]; carvacrol + Cl- + H2O2 -> chlorocarvacrol + H2O [Getrey 2014]; no substrtae: F- [Getrey 2014]; thymol + Br- + H2O2 -> 3-bromothymol + 4-bromothymol + 6-bromothymol + H2O [Getrey 2014]; thymol + Cl- + H2O2 -> p-chlorothymol + o-chlorothymol + H2O [Getrey 2014]; benzyloxycarbonyl ethanolamine + tert-butyl hydroperoxide -> benzyloxycarbonyl glycinal [Pesic 2014]; guaiacol + H2O2 -> tetraguaiacol + H2O [Pesic 2014]; 3-amino-1-propanol + H2O2 -> 3-aminopropanal + H2O (44% conversion) [Masdeu 2016]; 3-amino-1-propanol + tert-butyl hydroperoxide -> 3-aminopropanal + H2O + ? (83.6% conversion) [Masdeu 2016]; benzyl N-(2-hydroxyethyl)carbamate + H2O2 -> ? + H2O (24.4% conversion) [Masdeu 2016]; benzyl N-(2-hydroxyethyl)carbamate + H2O2 -> ? + H2O (25.7% conversion) [Masdeu 2016]; benzyl N-(2-hydroxyethyl)carbamate + tert-butyl hydroperoxide -> ? + H2O (18.8% conversion) [Masdeu 2016]; benzyl N-(2-hydroxyethyl)carbamate + tert-butyl hydroperoxide -> ? + H2O (77.9% conversion) [Masdeu 2016]; N-Cbz-3-amino-1-propanol + H2O2 -> N-Cbz-3-aminopropanal + H2O (9.7% conversion) [Masdeu 2016]; N-Cbz-3-amino-1-propanol + tert-butyl hydroperoxide -> N-Cbz-3-aminopropanal + H2O + ? (10.9% conversion) [Masdeu 2016]; N-Cbz-5-aminopentanol + H2O2 -> N-Cbz-5-aminopentanal + H2O (16.3% conversion) [Masdeu 2016]; N-Cbz-5-aminopentanol + tert-butyl hydroperoxide -> N-Cbz-5-aminopentanal + H2O + ? (16.8% conversion) [Masdeu 2016]; N-Cbz-6-aminohexanol + H2O2 -> N-Cbz-6-aminohexanal + H2O (12.3% conversion) [Masdeu 2016]; N-Cbz-6-aminohexanol + tert-butyl hydroperoxide -> N-Cbz-6-aminohexanal + H2O + ? (9.4% conversion) [Masdeu 2016]; 2-chlorodimedone + chloride + H2O2 -> 1,1-dimethyl-4,4-dichloro-3,5-cyclohexanedione + 2 H2O (model substrate monochlorodimedone) [Garcia-Embid 2018]; CPO-catalyzed degradation of the dyes Orange G, acid blue 45, or crystal violet from wastewater samples, kinetics at pH 3.0, 20°C [Gao 2019]
Substrates and products in Leptoxyphium fumago: monochlorodimedon + chloride + H2O2 -> dichlorodimedon + 2 H2O (H2O2 activation of the heme group) [Wang 2019]; LC-MS/MS and gas chromatography-mass spectrometry (GC-MS) are used for product identification, overview. Hydroxylated polybrominated diphenyl ethers (diOH-PBDEs) and hydroxylated polybrominated biphenyls (diOH-PBBs) formed by dihydroxyl group substitutions in the ortho-positions relative to the diphenyl ether bond or the single bond in biphenyl, may undergo intramolecular cyclization [Wang 2019]; chloroperoxidase from Caldariomyces fumago catalyzes the selective oxidation of furfuryl alcohols in an Achmatowicz-type ring expansion. In combination with glucose oxidase as oxygen-activating biocatalyst, a purely enzymatic, aerobic protocol for the synthesis of 6-hydroxypyranone building blocks is obtained. Thanks to an only modest stereochemical bias of the oxygenating heme protein, optically active alcohols of either configuration are converted without a significant mismatch opening up opportunities for enantioselective multienzymatic cascades. Balancing the oxidase-driven aerobic activation, extended enzyme half-lives and productive conversion of poorly soluble and slowly reacting substrates can be achieved with high yields of the six-membered O-heterocycles. The chloroperoxidase from Caldariomyces fumago (CPO) acts as peroxidase-P450 functional hybrid. Enantiodiscrimination in the oxidative conversion of racemic furfuryl alcohols by enzyme CPO in a coupled assay with the glucose oxidase (GOx) from Aspergillus niger, substrate specificity, overview [Thiel 2018]; asymmetric sulfoxidation of 2-(diphenylmethylthio) acetamide to (R)-modafinil; products: (not stated) [He 2019]; theoretical analysis of the influence of the proximal pockets of cytochrome P450CAM and chloroperoxidase (CPO) on the relative favorability of catalytic epoxidation and allylic hydroxylation of olefins, a type of alkene oxidation selectivity. Quantum mechanical models of the active site are employed to isolate the proximal pocket's influence on the barrier for the selectivity-determining step for each reaction, using cyclohexene and cis-beta-methylstyrene as substrates. The proximal pocket shows preference for epoxidation, the largest value being for CPO, converting the active heme-thiolate moiety from being intrinsically hydroxylation-selective to being intrinsically epoxidation-selective. The proximal pocket is the key determinant of alkene oxidation selectivity. The selectivity for epoxidation can be rationalized in terms of the proximal pocket's modulation of the thiolate's electron push and consequent influence on the heme redox potential and the basicity of the trans ligand. The ratio of epoxidation to allylic hydroxylation products [C=C/C-H ratio or alkene oxidation selectivity (AOS)] is measured for several substrates, including propene, 2-butene, cyclohexene, and cis-beta-methylstyrene (CBMS), for catalysis by CPO or P450 isozymes, e.g. oxidation reactions of cyclohexene with compound I. The AOS varies according to substrate and enzyme, on average, epoxidation is slightly favored. The substrates studied lack strongly orienting interactions with residues of the distal binding pocket, consequently, the intrinsic reactivity of the heme-thiolate group with these substrates may make a significant contribution, perhaps the dominant one, to the AOS of P450 and CPO toward them [Chatfield 2018]
Substrates and products in Leptoxyphium fumago: estradiol + 2 bromide + 2 H2O2 -> 2,4-bromo beta-estradiol + 4 H2O [Undiano 2021]; estradiol + 2 chloride + 2 H2O2 -> 2,4-dichloro beta-estradiol + 4 H2O [Undiano 2021]; estradiol + bromide + H2O2 -> 2-bromo beta-estradiol + 2 H2O [Undiano 2021]; estradiol + bromide + H2O2 -> 4-bromo beta-estradiol + 2 H2O [Undiano 2021]; estradiol + chloride + H2O2 -> 2-chloro beta-estradiol + 2 H2O [Undiano 2021]; estradiol + chloride + H2O2 -> 4-chloro beta-estradiol + 2 H2O [Undiano 2021]; CPO is a haeme-thiolate peroxidase requiring the presence of H2O2 to form an activated enzymatic species, responsible for oxidising either halides or organic substrates. CPO catalyses the halogenation of estrogens at comparable rates to other aromatic compounds [Undiano 2021]
Cofactors in Leptoxyphium fumago: heme [Itoh 1987, Sono 1985, Lambeir 1983, Hofrichter 2006, Kaup 2007, Kuehnel 2007, Manoj 2008, Aburto 2008, Lindborg 2009, Tzialla 2008, Chen 2008, Lai 2009b, Ayala 2011, Wang 2011, Diaz-Diaz 2010, Andrew 2011, Pesic 2012, Morozov 2012, Gao 2019, Chen 2018, Thiel 2018, He 2019, Chatfield 2018, Undiano 2021]; heme (enzyme contains 1 mol of ferriprotoporphyrin IX per mol of enzyme) [Hallenberg 1978]; heme (the prosthetic group is ferriprotoporphyrin IX) [Morris 1966a]; heme (the enzyme functions without reduction to the ferrous state. Instead, peroxide addition of the ferric enzyme produces an iron-oxo species that reacts with chloride to effect chlorination. Evidence for a sulfur donor axial ligand trans to dioxygen, iron-sulfur bond distance of 2.37 A) [Dawson 1986]; heme (the recombinant enzyme is only partly, 40%, occupied with heme) [Conesa 2001]; heme (binding of the para-substituted phenolic compounds close to the heme) [Casella 1994]; heme (heme-thiolate enzyme) [Kuehnel 2006]; heme (formation and decay of hydroperoxo-ferric intermediate in CPO via an oxygenase/oxidase pathway is documented) [Denisov 2007]; heme (thiolate-ligated (Cys29)) [Gruia 2008]; heme (a heme-thiolate protein) [Zhang 2013]; the enzyme does not require any cofactor for its activity [Popiel 2013]; heme (H2O2 activation of the heme group) [Wang 2019]; heme (the heme group of CPO is nonplanar and saddle, with the iron positioned under the main plane of the porphyrin toward the Cys29 ligand. The distal pocket of the heme group in CPO is polar. In the peroxidases, the edge of the heme group is open for the reaction with the substrate, while the direct access to its Fe4+ =O center is limited) [Ghorbani Sangoli 2020]; the enzyme involves the protoporphyrin prosthetic group with the pI range of 3.2-4.0 [Ghorbani Sangoli 2020]; heme chloroperoxidase (CPO) is a glycosidic hemoprotein enzyme [Ghorbani 2021]; the CPO prosthetic group is Fe (IV) protoporphyrin [Ghorbani 2021]
Metals and ions in Leptoxyphium fumago: Fe existence of an Fe(IV)OH species in chloroperoxidase compound II (reaction intermediate) [Stone 2006]; Fe (the reaction intermediate compound 0 is present in the ferric low-spin doublet ground state and is characterized by a long O-O bond length of 1.5 A and a Fe-O bond distance of 1.8 A) [Kuehnel 2007]; Al3+ (maximum activity at a ratio of 2 mol M3+/mol of enzyme. Inhibitory above a ratio of 4 mol M3+/mol of enzyme) [Li 2014]; Cd2+ (maximum activity at a ratio of 2 mol M2+/mol of enzyme. Inhibitory above a ratio of 4 mol M2+/mol of enzyme) [Li 2014]; Cr3+ (maximum activity at a ratio of 2 mol M3+/mol of enzyme. Inhibitory above a ratio of 4 mol M3+/mol of enzyme) [Li 2014]; Cu2+ (maximum activity at a ratio of 2 mol M2+/mol of enzyme. Inhibitory above a ratio of 4 mol M2+/mol of enzyme) [Li 2014]; Fe3+ (maximum activity at a ratio of 2 mol M3+/mol of enzyme. Inhibitory above a ratio of 4 mol M3+/mol of enzyme) [Li 2014]; La3+ (maximum activity at a ratio of 2 mol M3+/mol of enzyme. Inhibitory above a ratio of 4 mol M3+/mol of enzyme) [Li 2014]; Mn2+ (maximum activity at a ratio of 2 mol M2+/mol of enzyme. Inhibitory above a ratio of 4 mol M2+/mol of enzyme) [Li 2014]; Pb2+ (maximum activity at a ratio of 2 mol M2+/mol of enzyme. Inhibitory above a ratio of 4 mol M2+/mol of enzyme) [Li 2014]; Zn2+ (maximum activity at a ratio of 2 mol M2+/mol of enzyme. Inhibitory above a ratio of 4 mol M2+/mol of enzyme) [Li 2014]; Fe2+ (in CPO, the sulfur atom in the Cys29 is located at the appropriate distance from the amide group of the Leu 32 and Glu 51 that leads to the hydrogen bonding formation of the amidesulfur groups, which is important for metalloproteins for the iron alignment) [Ghorbani Sangoli 2020]; Fe2+ (required) [Undiano 2021]
Activators (+) in Leptoxyphium fumago: ionic liquids (enhanced activity in ionic liquids) [Chiappe 2006]; ascorbic acid (enhances total turnover number compared to reaction without antioxidant) [Grey 2008]; caffeic acid (the total turnover number is almost 5fold higher than that obtained for the reference reaction) [Grey 2008]; citraconic anhydride (the catalytic efficiency of the modified enzyme for sulfoxidation in aqueous buffer is increased by 26.2%) [Grey 2008]; ferulic acid (enhances total turnover number compared to reaction without antioxidant) [Grey 2008]; Maleic anhydride (the catalytic efficiency of the modified enzyme for sulfoxidation in aqueous buffer is increased by 22.6%) [Grey 2008]; phthalic anhydride (the catalytic efficiency of the modified enzyme for sulfoxidation in aqueous buffer is increased by 12.9%) [Grey 2008]; cetyltrimethylammonium bromide (the peroxidation activity of CPO is enhanced by 248% while oxidation activity is enhanced by 215% in cetyltrimethylammonium bromide reverse micelle medium) [Wang 2011]; dodecyltrimethylammonium bromide (the peroxidation activity of CPO is enhanced by 263%, while oxidation activity is enhanced by 222% in dodecyltrimethylammonium bromide medium) [Wang 2011]; azide (at pH 4.0, infra-micromolar concentrations of azide enhance enzyme activity) [Andrew 2011]

References:
[Itoh 1987] Itoh, N.; Izumi, Y.; Yamada, H. Haloperoxidase-catalyzed halogenation of nitrogen-containing aromatic heterocycles represented by nucleic bases (1987), Biochemistry, 26, 282-289.
[Sono 1985] Sono, M.; Smith Eble, K.; Dawson, J.H.; Hager, L.P. Preparation and properties of ferrous chloroperoxidase complexes with dioxygen, nitric oxide, and an alkyl isocyanide. Spectroscopic dissimilarities between the oxygenated forms of chloroperoxidase and cytochrome P-450 (1985), J. Biol. Chem., 260, 15530-15535.
[Lambeir 1983] Lambeir, A.M.; Dunford, H.B. A kinetic and spectral study of the alkaline transitions of chloroperoxidase (1983), Arch. Biochem. Biophys., 220, 549-556.
[Hallenberg 1978] Hallenberg, P.F.; Hager, L.P. Purification of chloroperoxidase from Caldariomyces fumago (1978), Methods Enzymol., 52, 521-529.
[Morris 1966a] Morris, D.R.; Hager, L.P. Chloroperoxidase. I. Isolation and properties of the crystalline glycoprotein (1966), J. Biol. Chem., 241, 1763-1768.
[Dawson 1986] Dawson, J.H.; Kau, L.S.; Penner-Hahn, J.E.; Sono, M.; Smith Eble, K.; Bruce, G.S.; Hager, L.P.; Hodgson, K.O. Oxygenated cytochrome P-450-CAM and chloroperoxidase: direct evidence for sulfur donor ligation trans to dioxygen and structural characterization using EXAFS spectroscopy (1986), J. Am. Chem. Soc., 108, 8114-8116.
[Conesa 2001] Conesa, A.; Van de Velde, F.; Van Rantwijk, F.; Sheldon, R.A.; Van den Hondel, C.A.M.J.J.; Punt, P.J. Expression of the Caldariomyces fumago chloroperoxidase in Aspergillus niger and characterization of the recombinant enzyme (2001), J. Biol. Chem., 276, 17635-17640.
[Casella 1994] Casella, L.; Poli, S.; Gullotti, M.; Selvaggini, C.; Beringhelli, T.; Marchesini, A. The chloroperoxidase-catalyzed oxidation of phenols. Mechanism, selectivity, and characterization of enzyme-substrate complexes (1994), Biochemistry, 33, 6377-6386.
[Sanfilippo 2002] Sanfilippo, C.; Nicolosi, G. Catalytic behavior of chloroperoxidase from Caldariomyces fumago in the oxidation of cyclic conjugated dienes (2002), Tetrahedron, 13, 1889-1892.
[Bougioukou 2002] Bougioukou, D.J.; Smonou, I. Chloroperoxidase-catalyzed oxidation of conjugated dienoic esters (2002), Tetrahedron Lett., 43, 339-342.
[Hofrichter 2006] Hofrichter, M.; Ullrich, R. Heme-thiolate haloperoxidases: versatile biocatalysts with biotechnological and environmental significance (2006), Appl. Microbiol. Biotechnol., 71, 276-288.
[Kaup 2007] Kaup, B.A.; Piantini, U.; Wuest, M.; Schrader, J. Monoterpenes as novel substrates for oxidation and halo-hydroxylation with chloroperoxidase from Caldariomyces fumago (2007), Appl. Microbiol. Biotechnol., 73, 1087-1096.
[Bhakta 2005] Bhakta, M.N.; Wimalasena, K. A mechanistic comparison between cytochrome P450- and chloroperoxidase-catalyzed N-dealkylation of N,N-dialkyl anilines (2005), Eur. J. Org. Chem., (2005), 4801-4805.
[Osborne 2006] Osborne, R.L.; Raner, G.M.; Hager, L.P.; Dawson, J.H. C. fumago chloroperoxidase is also a dehaloperoxidase: oxidative dehalogenation of halophenols (2006), J. Am. Chem. Soc., 128, 1036-1037.
[Kuehnel 2006] Kuehnel, K.; Blankenfeldt, W.; Terner, J.; Schlichting, I. Crystal structures of chloroperoxidase with its bound substrates and complexed with formate, acetate, and nitrate (2006), J. Biol. Chem., 281, 23990-23998.
[Stone 2006] Stone, K.L.; Behan, R.K.; Green, M.T. Resonance Raman spectroscopy of chloroperoxidase compound II provides direct evidence for the existence of an iron(IV)-hydroxide (2006), Proc. Natl. Acad. Sci. USA, 103, 12307-12310.
[Kuehnel 2007] Kuehnel, K.; Derat, E.; Terner, J.; Shaik, S.; Schlichting, I. Structure and quantum chemical characterization of chloroperoxidase compound 0, a common reaction intermediate of diverse heme enzymes (2007), Proc. Natl. Acad. Sci. USA, 104, 99-104.
[Chiappe 2006] Chiappe, C.; Neri, L.; Pieraccini, D. Application of hydrophilic ionic liquids as co-solvents in chloroperoxidase catalyzed oxidations (2006), Tetrahedron Lett., 47, 5089-5093.
[Denisov 2007] Denisov, I.G.; Dawson, J.H.; Hager, L.P.; Sligar, S.G. The ferric-hydroperoxo complex of chloroperoxidase (2007), Biochem. Biophys. Res. Commun., 363, 954-958.
[Bayramoglu 2008] Bayramoglu, G.; Kiralp, S.; Yilmaz, M.; Toppare, L.; Arica, M.Y. Covalent immobilization of chloroperoxidase onto magnetic beads: Catalytic properties and stability (2008), Biochem. Eng. J., 38, 180-188.
[Manoj 2008] Manoj, K.M.; Hager, L.P. Chloroperoxidase, a janus enzyme (2008), Biochemistry, 47, 2997-3003.
[Murphy 2007] Murphy, C.D. Fluorophenol oxidation by a fungal chloroperoxidase (2007), Biotechnol. Lett., 29, 45-49.
[Zhi 2007] Zhi, L.; Jiang, Y.; Wang, Y.; Hu, M.; Li, S.; Ma, Y. Effects of additives on the thermostability of chloroperoxidase (2007), Biotechnol. Prog., 23, 729-733.
[Longoria 2008] Longoria, A.; Tinoco, R.; Vazquez-Duhalt, R. Chloroperoxidase-mediated transformation of highly halogenated monoaromatic compounds (2008), Chemosphere, 72, 485-490.
[Aguila 2008] Aguila, S.; Vazquez-Duhalt, R.; Tinoco, R.; Rivera, M.; Pecchi, G.; Alderete, J.B. Stereoselective oxidation of R-(+)-limonene by chloroperoxidase from Caldariomyces fumago (2008), Green Chem., 10, 647-653.
[Osborne 2007] Osborne, R.L.; Coggins, M.K.; Terner, J.; Dawson, J.H. Caldariomyces fumago chloroperoxidase catalyzes the oxidative dehalogenation of chlorophenols by a mechanism involving two one-electron steps (2007), J. Am. Chem. Soc., 129, 14838-14839.
[Grey 2008] Grey, C.E.; Rundbaeck, F.; Adlercreutz, P. Improved operational stability of chloroperoxidase through use of antioxidants (2008), J. Biotechnol., 135, 196-201.
[Gebicka 2007] Gebicka, L.; Didik, J. Kinetic studies of the reaction of heme-thiolate enzyme chloroperoxidase with peroxynitrite (2007), J. Inorg. Biochem., 101, 159-164.
[Perez 2009] Perez, D.; Van Rantwijk, F.; Sheldon, R. Cross-linked enzyme aggregates of chloroperoxidase: synthesis, optimization and characterization (2009), Adv. Synth. Catal., 351, 2133-2139.
[Aburto 2008] Aburto, J.; Correa-Basurto, J.; Torres, E. Atypical kinetic behavior of chloroperoxidase-mediated oxidative halogenation of polycyclic aromatic hydrocarbons (2008), Arch. Biochem. Biophys., 480, 33-40.
[Lindborg 2009] Lindborg, J.; Tanskanen, A.; Kanerva, L. Chemoselective chloroperoxidase-catalyzed oxidation of hexen-1-ols (2009), Biocatal. Biotransform., 27, 204-210.
[Gruia 2008] Gruia, F.; Ionascu, D.; Kubo, M.; Ye, X.; Dawson, J.; Osborne, R.L.; Sligar, S.G.; Denisov, I.; Das, A.; Poulos, T.L.; Terner, J.; Champion, P.M. Low-frequency dynamics of Caldariomyces fumago chloroperoxidase probed by femtosecond coherence spectroscopy (2008), Biochemistry, 47, 5156-5167.
[Zhang 2009] Zhang, L.H.; Bai, C.H.; Wang, Y.S.; Jiang, Y.C.; Hu, M.C.; Li, S.N.; Zhai, Q.G. Improvement of chloroperoxidase stability by covalent immobilization on chitosan membranes (2009), Biotechnol. Lett., 31, 1269-1272.
[Diaz-Diaz 2009] Diaz-Diaz, G.; Bianco-Lopez, M.; Lobo-Castanon, M.; Miranda-Ordieres, A.; Tunon-Blanco, P. Chloroperoxidase modified electrode for amperometric determination of 2,4,6-trichlorophenol (2009), Electroanalysis, 21, 1348-1353.
[Tzialla 2008] Tzialla, A.; Kalogeris, E.; Gournis, D.; Sanakis, Y.; Stamatis, H. Enhanced catalytic performance and stability of chloroperoxidase from Caldariomyces fumago in surfactant free ternary water-organic solvent systems (2008), J. Mol. Catal. B, 51, 24-35.
[Roberge 2009] Roberge, C.; Amos, D.; Pollard, D.; Devine, P. Preparation and application of cross-linked aggregates of chloroperoxidase with enhanced hydrogen peroxide tolerance (2009), J. Mol. Catal. B, 56, 41-45.
[Chen 2008] Chen, H.; Hirao, H.; Derat, E.; Schlichting, I.; Shaik, S. Quantum mechanical/molecular mechanical study on the mechanisms of compound I formation in the catalytic cycle of chloroperoxidase: an overview on heme enzymes (2008), J. Phys. Chem. B, 112, 9490-9500.
[Lai 2009b] Lai, W.; Chen, H.; Shaik, S. What kinds of ferryl species exist for compound II of chloroperoxidase? A dialog of theory with experiment (2009), J. Phys. Chem. B, 113, 7912-7917.
[Ayala 2011] Ayala, M.; Batista, C.V.; Vazquez-Duhalt, R. Heme destruction, the main molecular event during the peroxide-mediated inactivation of chloroperoxidase from Caldariomyces fumago (2011), J. Biol. Inorg. Chem., 16, 63-68.
[Wang 2011] Wang, Y.; Wu, J.; Ru, X.; Jiang, Y.; Hu, M.; Li, S.; Zhai, Q. Catalytic performance and thermostability of chloroperoxidase in reverse micelle: achievement of a catalytically favorable enzyme conformation (2011), J. Ind. Microbiol. Biotechnol., 38, 717-724.
[Diaz-Diaz 2010] Diaz-Diaz, G.; Blanco-Lopez, M.; Lobo-Castanon, M.; Miranda-Ordieres, A.; Tunon-Blanco, P. Kinetic study of the oxidative dehalogenation of 2,4,6-trichlorophenol catalyzed by chloroperoxidase (2010), J. Mol. Catal. B, 66, 332-336.
[de Hoog 2009] de Hoog, H.M.; Nallani, M.; Cornelissen, J.J.; Rowan, A.E.; Nolte, R.J.; Arends, I.W. Biocatalytic oxidation by chloroperoxidase from Caldariomyces fumago in polymersome nanoreactors (2009), Org. Biomol. Chem., 7, 4604-4610.
[Andrew 2011] Andrew, D.; Hager, L.; Manoj, K.M. The intriguing enhancement of chloroperoxidase mediated one-electron oxidations by azide, a known active-site ligand (2011), Biochem. Biophys. Res. Commun., 415, 646-649.
[Zhang 2013] Zhang, R.; He, Q.; Chatfield, D.; Wang, X. Paramagnetic nuclear magnetic resonance relaxation and molecular mechanics studies of the chloroperoxidase-indole complex: Insights into the mechanism of chloroperoxidase-catalyzed regioselective oxidation of indole (2013), Biochemistry, 52, 3688-3701.
[Buchhaupt 2011] Buchhaupt, M.; Ehrich, K.; Huettmann, S.; Guder, J.; Schrader, J. Over-expression of chloroperoxidase in Caldariomyces fumago (2011), Biotechnol. Lett., 33, 2225-2231.
[Popiel 2013] Popiel, S.; Nawala, J. Detoxification of sulfur mustard by enzyme-catalyzed oxidation using chloroperoxidase (2013), Enzyme Microb. Technol., 53, 295-301.
[Pesic 2012] Pesic, M.; Lopez, C.; Alvaro, G.; Lopez-Santin, J. A novel immobilized chloroperoxidase biocatalyst with improved stability for the oxidation of amino alcohols to amino aldehydes (2012), J. Mol. Catal. B, 84, 144-151.
[Morozov 2012] Morozov, A.N.; Chatfield, D.C. Chloroperoxidase-catalyzed epoxidation of cis-beta-methylstyrene: distal pocket flexibility tunes catalytic reactivity (2012), J. Phys. Chem. B, 116, 12905-12914.
[Li 2014] Li, H.; Gao, J.; Wang, L.; Li, X.; Jiang, Y.; Hu, M.; Li, S.; Zhai, Q. Promotion of activity and thermal stability of chloroperoxidase by trace amount of metal ions (M2+/M3+) (2014), Appl. Biochem. Biotechnol., 172, 2338-2347 .
[Zhang 2016] Zhang, R.; He, Q.; Huang, Y.; Wang, X. Spectroscopic and QM/MM investigations of chloroperoxidase catalyzed degradation of orange G (2016), Arch. Biochem. Biophys., 596, 1-9 .
[Liu 2014] Liu, L.; Zhang, J.; Tan, Y.; Jiang, Y.; Hu, M.; Li, S.; Zhai, Q. Rapid decolorization of anthraquinone and triphenylmethane dye using chloroperoxidase Catalytic mechanism, analysis of products and degradation route (2014), Chem. Eng. J., 244, 9-18 .
[Getrey 2014] Getrey, L.; Krieg, T.; Hollmann, F.; Schrader, J.; Holtmann, D. Enzymatic halogenation of the phenolic monoterpenes thymol and carvacrol with chloroperoxidase (2014), Green Chem., 16, 1104-1108 .
[Pesic 2014] Pesic, M.; Bozic, N.; Lopez, C.; Loncar, N.; Alvaro, G.; Vujcic, Z. Chemical modification of chloroperoxidase for enhanced stability and activity (2014), Process Biochem., 49, 1472-1479 .
[Masdeu 2016] Masdeu, G.; Perez-Trujillo, M.; Lopez-Santin, J.; Alvaro, G. Chloroperoxidase-catalyzed amino alcohol oxidation Substrate specificity and novel strategy for the synthesis of N-Cbz-3-aminopropanal (2016), Process Biochem., 51, 1204-1211 .
[Garcia-Embid 2018] Garcia-Embid, S.; Di Renzo, F.; De Matteis, L.; Spreti, N.; M. de la Fuente, J. Magnetic separation and high reusability of chloroperoxidase entrapped in multi polysaccharide micro-supports (2018), Appl. Catal. B, 560, 94-102 .
[Gao 2019] Gao, F.; Guo, Y.; Fan, X.; Hu, M.; Li, S.; Zhai, Q.; Jiang, Y.; Wang, X. Enhancing the catalytic performance of chloroperoxidase by co-immobilization with glucose oxidase on magnetic graphene oxide (2019), Biochem. Eng. J., 143, 101-109 .
[Wang 2019] Wang, K.; Huang, X.; Lin, K. Multiple catalytic roles of chloroperoxidase in the transformation of phenol products and pathways (2019), Ecotoxicol. Environ. Saf., 179, 96-103 .
[Chen 2018] Chen, Y.; Lin, K.; Chen, D.; Wang, K.; Zhou, W.; Wu, Y.; Huang, X. Formation of environmentally relevant polyhalogenated carbazoles from chloroperoxidase-catalyzed halogenation of carbazole (2018), Environ. Pollut., 232, 264-273 .
[Thiel 2018] Thiel, D.; Blume, F.; Jaeger, C.; Deska, J. Chloroperoxidase-Catalyzed Achmatowicz Rearrangements (2018), Eur. J. Org. Chem., 2018, 2717-2725 .
[He 2019] He, J.; Zhang, Y.; Yuan, Q.; Liang, H. Catalytic activity and application of immobilized chloroperoxidase by biometric magnetic nanoparticles (2019), Ind. Eng. Chem. Res., 58, 3555-3560 .
[Ghorbani Sangoli 2020] Ghorbani Sangoli, M.; Housaindokht, M.R.; Bozorgmehr, M.R. Effects of the deglycosylation on the structure and activity of chloroperoxidase molecular dynamics simulation approach (2020), J. Mol. Graph. Model., 97, 107570 .
[Ghorbani 2021] Ghorbani, S.; Housaindokht, M.; Bozorgmehr, M. Investigating the effect of 1-butyl-3-methylimidazolium bromide and 1-butyl-3-methylimidazolium methyl sulfate ionic liquids on structure and function of chloroproxidase by molecular dynamics simulation (2021), J. Mol. Liq., 332, 115850 .
[Chatfield 2018] Chatfield, D.C.; Morozov, A.N. Proximal pocket controls alkene oxidation selectivity of cytochrome P450 and chloroperoxidase toward small, nonpolar substrates (2018), J. Phys. Chem. B, 122, 7828-7838 .
[Undiano 2021] Undiano, E.; Roman, R.; Miranda-Molina, A.; Ayala, M. Halogenation of estrogens catalysed by a fungal chloroperoxidase (2021), Nat. Prod. Res., FEHLT, 0000 .